# Vibrio phage HNH endonuclease
KEGG ortholog K27649

Functional classification
  KEGG Orthology (KO) > Not Included in Pathway or Brite > Unclassified: genetic information processing > Viral proteins
